phenacrylate decarboxylase
Rhea reaction RHEA:46920

Enzyme classification: EC 4.1.1.102, phenacrylate decarboxylase
Equation: (E)-cinnamate + H(+) = styrene + CO2
Left side:
- (E)-cinnamate [trans-cinnamate]: CHEBI:15669; formula C9H7O2, charge -1; SMILES O=C([O-])/C=C/c1ccccc1
- H(+) [hydron]: CHEBI:15378; formula H, charge 1; SMILES [H+]
Right side:
- styrene: CHEBI:27452; formula C8H8, charge 0; SMILES C=Cc1ccccc1
- CO2 [carbon dioxide]: CHEBI:16526; formula CO2, charge 0; SMILES O=C=O
Reaction SMILES (left to right): O=C([O-])/C=C/C1=CC=CC=C1.[H+]>>C=CC1=CC=CC=C1.O=C=O
Status: approved, chemically balanced.
Cross-references: KEGG R11070; MetaCyc RXN-803

Enzymes curated in Swiss-Prot (3 proteins, 3 organisms):
- Aspergillus niger (strain ATCC MYA-4892 / CBS 513.88 / FGSC A1513): fdc1, Ferulic acid decarboxylase 1 (A2QHE5; experimental; PMID:26083743)
- Saccharomyces cerevisiae (strain ATCC 204508 / S288c) (Baker's yeast): FDC1, Ferulic acid decarboxylase 1 (Q03034; experimental; PMID:20471595, PMID:25647642, PMID:25862228, PMID:26083754)
- Candida dubliniensis (strain CD36 / ATCC MYA-646 / CBS 7987 / NCPF 3949 / NRRL Y-17841) (Yeast): FDC1, Ferulic acid decarboxylase 1 (B9WJ66; by sequence model)

Literature: PMID:20471595, PMID:25862228, PMID:26083743, PMID:26083754, PMID:25647642
